Pathway: ubiquinone biosynthesis
Organism: Escherichia coli (strain 55989 / EAEC)

Class: Cofactor biosynthesis

Member: 4-hydroxybenzoate octaprenyltransferase, gene ubiA (EC55989_4532), UniProt B7LAY8, EC 2.5.1.39
  all-trans-octaprenyl diphosphate + 4-hydroxybenzoate = 4-hydroxy-3-(all-trans-octaprenyl)benzoate + diphosphate [RHEA:27782]
  Cofactors: Mg(2+)
  Location: Cell inner membrane; Multi-pass membrane protein
  Evidence for the pathway: by sequence model
Member: Chorismate pyruvate-lyase, gene ubiC (EC55989_4531), UniProt B7LAY7, EC 4.1.3.40
  chorismate = 4-hydroxybenzoate + pyruvate [RHEA:16505]
  Location: Cytoplasm
  Evidence for the pathway: by sequence model
Member: Ubiquinone/menaquinone biosynthesis C-methyltransferase UbiE, gene ubiE (EC55989_4310), UniProt B7L996, EC 2.1.1.163, 2.1.1.201
  a 2-demethylmenaquinol + S-adenosyl-L-methionine = a menaquinol + S-adenosyl-L-homocysteine + H(+) [RHEA:42640]
  a 2-methoxy-6-(all-trans-polyprenyl)benzene-1,4-diol + S-adenosyl-L-methionine = a 5-methoxy-2-methyl-3-(all-trans-polyprenyl)benzene-1,4-diol + S-adenosyl-L-homocysteine + H(+) [RHEA:28286]
  Evidence for the pathway: by sequence model
Member: Ubiquinone biosynthesis O-methyltransferase, gene ubiG (EC55989_2480), UniProt B7LAP9, EC 2.1.1.222, 2.1.1.64
  a 3-demethylubiquinol + S-adenosyl-L-methionine = a ubiquinol + S-adenosyl-L-homocysteine + H(+) [RHEA:44380]
  a 3-(all-trans-polyprenyl)benzene-1,2-diol + S-adenosyl-L-methionine = a 2-methoxy-6-(all-trans-polyprenyl)phenol + S-adenosyl-L-homocysteine + H(+) [RHEA:31411]
  Function: O-methyltransferase that catalyzes the 2 O-methylation steps in the ubiquinone biosynthetic pathway.
  Evidence for the pathway: by sequence model
Regulator: Probable protein kinase UbiB, gene ubiB (EC55989_4312), UniProt B7L998, EC 2.7.-.-
  Location: Cell inner membrane; Multi-pass membrane protein
  Function: Is probably a protein kinase regulator of UbiI activity which is involved in aerobic coenzyme Q (ubiquinone) biosynthesis.
